One lipid class (a kind of Ganglioside GA2), from SwissLipids.
SMILES: CCCCCCCCCCCCC\C=C\[C@@H](O)[C@H](CO[C@@H]1O[C@H](CO)[C@@H](O[C@@H]2O[C@H](CO)[C@H](O[C@@H]3O[C@H](CO)[C@H](O)[C@H](O)[C@H]3NC(C)=O)[C@H](O)[C@H]2O)[C@H](O)[C@H]1O)NC([*])=O

The entry described above is Ganglioside GA2 (d18:1(4E)).